Possible Homo sapiens genes, matched automatically to the figure's text: CDK6, CDK4, CDK2
Possible Mus musculus genes, matched automatically to the figure's text: Cdk6, Cdk4, Cdk2

Caption: Fig. 5. Schematic illustrating the difference in the telomere damage signaling pathways in human and mouse cells. Telomere damage created by telomere shortening or removal of TRF2 is proposed to activate the same signaling pathway. The sensor(s) upstream of p16 and p53 have not been identified. In human cells, cell cycle arrest in response to telomere damage can be transduced through either the p53 or the p16/Rb pathways. In mouse cells, the telomere damage signal is transduced only through the p53 pathway. In the absence of p53, the p16/Rb pathway alone is insufficient to induce cell cycle arrest in response to telomere damage (shading). The arrow from p16 to p21 illustrates the ability of p16 to displace p21 from the CDK4/6 complex, resulting in a release of a latent pool of p21 that can inhibit cycE/A-dependent CDK2.
Paper: Different telomere damage signaling pathways in human and mouse cells. Agata Smogorzewska, et al. EMBO J. 2002 Aug 15;21(16):4338-4348. PMC126171, F5
Pathway figure: Different telomere damage signaling pathways in human and mouse cells
